SNORD95 (Homo sapiens): relations recorded in Comparative Toxicogenomics Database

SNORD95 is affected by (-)-epigallocatechin 3-gallate [PMID 22079256]; alpha phellandrene [PMID 25075043]; cisplatin [PMID 27392435]; potassium chromate [PMID 22079256]; versicolorin A [PMID 32106047].